Drug group: Fasudil
KEGG drug group DG00293

Members:
  D07941  Fasudil (INN)
  D01840  Fasudil hydrochloride (JAN)
  D03115  Fasudil hydrochloride hydrate (JAN)  <JP>

Comment:
  ATC code: C04AX32
